actinorhodin biosynthesis

Source: MetaCyc pathway diagram

Identifier: PWY1A0-6325

Processes:
1. 8 malonyl-CoA + 8 H+ + polyketide synthase => 8 coenzyme A + a 3,5,7,9,11,13,15-hepta-oxo-hexadecanoyl-[PKS-acp] + 8 CO2
   catalysed by: type II minimal act PKS (CLF, ActI-3, ActI-1)
2. H+ + a 3,5,7,9,11,13,15-hepta-oxo-hexadecanoyl-[PKS-acp] + NADPH => 9-hydroxy-3,5,7,11,13,15-hexaoxohexadecanoyl-[PKS-acp] + NADP+
3. 9-hydroxy-3,5,7,11,13,15-hexaoxohexadecanoyl-[PKS-acp] => 2 H2O + a (3'-hydroxy-2'-(3''-oxobutanoyl)phenyl)-3,5-dioxohexanethioate-[PKS-acp]
   catalysed by: ActVII
4. a (3'-hydroxy-2'-(3''-oxobutanoyl)phenyl)-3,5-dioxohexanethioate-[PKS-acp] => 4-(3'-acetyl-5'-hydroxy-4'-oxo-1',4'-dihydronapthalen-2'-yl)-3-oxobutanoate-[PKS-acp] + H2O
   catalysed by: ActIV
5. 4-(3'-acetyl-5'-hydroxy-4'-oxo-1',4'-dihydronapthalen-2'-yl)-3-oxobutanoate-[PKS-acp] + H2O => 4-(3'-acetyl-5'-hydroxy-4'-oxo-1',4'-dihydronapthalen-2'-yl)-3-oxobutanoate + polyketide synthase + H+
   catalysed by: ActIV
6. NADPH + H+ + 4-(3'-acetyl-5'-hydroxy-4'-oxo-1',4'-dihydronapthalen-2'-yl)-3-oxobutanoate => NADP+ + (S)-4-(3'-acetyl-5'-hydroxy-4'-oxo-1',4'-dihydronapthalen-2'-yl)-3-hydroxybutanoate
   catalysed by: ActVI-1
7. (S)-4-(3'-acetyl-5'-hydroxy-4'-oxo-1',4'-dihydronapthalen-2'-yl)-3-hydroxybutanoate => 2-((1R,3S),-1',9'-dihydroxy-1'-methyl-10'-oxo-3',4',5',10'-tetrahydro-1H-benzo[g]isochromen-3'-yl)acetate
   catalysed by: ActVI-3
8. 2-((1R,3S),-1',9'-dihydroxy-1'-methyl-10'-oxo-3',4',5',10'-tetrahydro-1H-benzo[g]isochromen-3'-yl)acetate => (S)-DNPA + H2O
9. (S)-DNPA + A(H2) => 5-deoxy-dihydrokalafungin + A
   catalysed by: ActVI-4; ActVI-2
10. O2 + FMNH2 + 5-deoxy-dihydrokalafungin => 22-[(1R,3S)-5,9,10-trihydroxy-1-methyl-1H,3H,4H-naphtho[2,3-c]pyran-3-yl]acetate + H+ + FMN + H2O
   catalysed by: ActVA-5
11. FMNH2 + O2 + 22-[(1R,3S)-5,9,10-trihydroxy-1-methyl-1H,3H,4H-naphtho[2,3-c]pyran-3-yl]acetate => THN + FMN + H2O + H+
   catalysed by: ActVA-5
12. 3 A + 2 THN => 3 A(H2) + actinorhodin
   catalysed by: ActVA
